TAS1R2 (taste receptor, type 1, member 2)
Signalling relations curated in SPIKE. Organism: Homo sapiens.

Member of: GLUTAMATE receptors (family)